ModelSEED model template for fungi. Each reaction is followed by the functional roles that bring it into a model.

Acetyl-CoA + Butyryl-CoA <=> CoA + 3-Oxohexanoyl-CoA (rxn00874; conditional)
  requires: 3-ketoacyl-CoA thiolase [isoleucine degradation] (EC 2.3.1.16) OR 3-ketoacyl-CoA thiolase (EC 2.3.1.16) OR Acetyl-CoA acetyltransferase (EC 2.3.1.9)
NAD + (S)-Hydroxyhexanoyl-CoA <=> NADH + H+ + 3-Oxohexanoyl-CoA (rxn03249; conditional)
  requires: (Enoyl-CoA hydratase [isoleucine degradation] (EC 4.2.1.17) AND 3-hydroxyacyl-CoA dehydrogenase (EC 1.1.1.35)) OR long-chain-3-hydroxyacyl-CoA dehydrogenase (EC 1.1.1.211) OR 3-hydroxyacyl-CoA dehydrogenase (EC 1.1.1.35)
NAD + Hexadecanol <=> NADH + H+ + Hexadecanal (rxn01781; conditional)
  requires: hexadecanol dehydrogenase (EC 1.1.1.164) OR long-chain-alcohol dehydrogenase (EC 1.1.1.192)
H2O + NAD + Hexadecanal <=> NADH + 2 H+ + Palmitate (rxn01247; conditional)
ATP + CoA + Palmitate => PPi + AMP + Palmitoyl-CoA (rxn00947; conditional)
  requires: Long-chain-fatty-acid--CoA ligase (EC 6.2.1.3) OR Acetoacetyl-CoA synthetase [leucine] (EC 6.2.1.16)
Palmitoyl-CoA + Carnitine <=> CoA + L-Palmitoylcarnitine (rxn01409; conditional)
FAD + H+ + Glutaryl-CoA <=> CO2 + Crotonyl-CoA + FADH2 (rxn01802; conditional)
  requires: glutaryl-CoA dehydrogenase (EC 1.3.99.7)
(S)-3-Hydroxydodecanoyl-CoA <=> H2O + (2E)-Dodecenoyl-CoA (rxn02911; conditional)
  requires: Enoyl-CoA hydratase (EC 4.2.1.17)
FAD + Lauroyl-CoA <=> FADH2 + (2E)-Dodecenoyl-CoA (rxn02720; conditional)
Acetyl-CoA + Lauroyl-CoA <=> CoA + 3-Oxotetradecanoyl-CoA (rxn06510; conditional)
  requires: 3-ketoacyl-CoA thiolase [isoleucine degradation] (EC 2.3.1.16) OR 3-ketoacyl-CoA thiolase (EC 2.3.1.16)
NAD + (S)-3-Hydroxytetradecanoyl-CoA <=> NADH + H+ + 3-Oxotetradecanoyl-CoA (rxn06777; conditional)
  requires: (Enoyl-CoA hydratase [isoleucine degradation] (EC 4.2.1.17) AND 3-hydroxyacyl-CoA dehydrogenase (EC 1.1.1.35)) OR long-chain-3-hydroxyacyl-CoA dehydrogenase (EC 1.1.1.211) OR 3-hydroxyacyl-CoA dehydrogenase (EC 1.1.1.35)
NAD + (S)-3-Hydroxyhexadecanoyl-CoA <=> NADH + H+ + 3-Oxopalmitoyl-CoA (rxn03239; conditional)
  requires: (Enoyl-CoA hydratase [isoleucine degradation] (EC 4.2.1.17) AND 3-hydroxyacyl-CoA dehydrogenase (EC 1.1.1.35)) OR long-chain-3-hydroxyacyl-CoA dehydrogenase (EC 1.1.1.211) OR 3-hydroxyacyl-CoA dehydrogenase (EC 1.1.1.35)
Acetyl-CoA + Myristoyl-CoA <=> CoA + 3-Oxopalmitoyl-CoA (rxn02804; conditional)
  requires: 3-ketoacyl-CoA thiolase [isoleucine degradation] (EC 2.3.1.16) OR 3-ketoacyl-CoA thiolase (EC 2.3.1.16)
(S)-3-Hydroxyhexadecanoyl-CoA <=> H2O + (2E)-Hexadecenoyl-CoA (rxn03240; conditional)
  requires: Enoyl-CoA hydratase (EC 4.2.1.17)
FAD + Palmitoyl-CoA <=> FADH2 + (2E)-Hexadecenoyl-CoA (rxn00946; conditional)
(S)-3-Hydroxytetradecanoyl-CoA <=> H2O + (2E)-Tetradecenoyl-CoA (rxn03241; conditional)
  requires: Enoyl-CoA hydratase (EC 4.2.1.17)
FAD + Myristoyl-CoA <=> FADH2 + (2E)-Tetradecenoyl-CoA (rxn02803; conditional)
NAD + (S)-3-Hydroxydodecanoyl-CoA <=> NADH + H+ + 3-Oxododecanoyl-CoA (rxn03242; conditional)
  requires: (Enoyl-CoA hydratase [isoleucine degradation] (EC 4.2.1.17) AND 3-hydroxyacyl-CoA dehydrogenase (EC 1.1.1.35)) OR long-chain-3-hydroxyacyl-CoA dehydrogenase (EC 1.1.1.211) OR 3-hydroxyacyl-CoA dehydrogenase (EC 1.1.1.35)
Acetyl-CoA + Decanoyl-CoA <=> CoA + 3-Oxododecanoyl-CoA (rxn03243; conditional)
  requires: 3-ketoacyl-CoA thiolase [isoleucine degradation] (EC 2.3.1.16) OR 3-ketoacyl-CoA thiolase (EC 2.3.1.16)
NAD + (S)-Hydroxydecanoyl-CoA <=> NADH + H+ + 3-Oxodecanoyl-CoA (rxn03244; conditional)
  requires: (Enoyl-CoA hydratase [isoleucine degradation] (EC 4.2.1.17) AND 3-hydroxyacyl-CoA dehydrogenase (EC 1.1.1.35)) OR long-chain-3-hydroxyacyl-CoA dehydrogenase (EC 1.1.1.211) OR 3-hydroxyacyl-CoA dehydrogenase (EC 1.1.1.35)
Acetyl-CoA + Octanoyl-CoA <=> CoA + 3-Oxodecanoyl-CoA (rxn02680; conditional)
  requires: 3-ketoacyl-CoA thiolase [isoleucine degradation] (EC 2.3.1.16) OR 3-ketoacyl-CoA thiolase (EC 2.3.1.16)
(S)-Hydroxydecanoyl-CoA <=> H2O + (2E)-Decenoyl-CoA (rxn03245; conditional)
  requires: Enoyl-CoA hydratase (EC 4.2.1.17)
FAD + Decanoyl-CoA <=> FADH2 + (2E)-Decenoyl-CoA (rxn03253; conditional)
NAD + (S)-Hydroxyoctanoyl-CoA <=> NADH + H+ + 3-Oxooctanoyl-CoA (rxn03246; conditional)
  requires: (Enoyl-CoA hydratase [isoleucine degradation] (EC 4.2.1.17) AND 3-hydroxyacyl-CoA dehydrogenase (EC 1.1.1.35)) OR long-chain-3-hydroxyacyl-CoA dehydrogenase (EC 1.1.1.211) OR 3-hydroxyacyl-CoA dehydrogenase (EC 1.1.1.35)
Acetyl-CoA + Hexanoyl-CoA <=> CoA + 3-Oxooctanoyl-CoA (rxn03248; conditional)
  requires: 3-ketoacyl-CoA thiolase [isoleucine degradation] (EC 2.3.1.16) OR 3-ketoacyl-CoA thiolase (EC 2.3.1.16)
(S)-Hydroxyoctanoyl-CoA <=> H2O + (2E)-Octenoyl-CoA (rxn03247; conditional)
  requires: Enoyl-CoA hydratase (EC 4.2.1.17)
FAD + Octanoyl-CoA <=> FADH2 + (2E)-Octenoyl-CoA (rxn02679; conditional)
(S)-Hydroxyhexanoyl-CoA <=> H2O + (2E)-Hexenoyl-CoA (rxn03250; conditional)
  requires: Enoyl-CoA hydratase (EC 4.2.1.17)
FAD + Hexanoyl-CoA <=> FADH2 + (2E)-Hexenoyl-CoA (rxn03251; conditional)
cis,cis-3,6-Dodecadienoyl-CoA <=> trans,cis-Lauro-2,6-dienoyl-CoA (rxn03254; conditional)
  requires: dodecenoyl-CoA isomerase (EC 5.3.3.8)
NAD + 1-Alcohol <=> NADH + H+ + RCHO (rxn05871; conditional)
  requires: alcohol dehydrogenase (EC 1.1.1.1) OR alcohol dehydrogenase [NAD(P)+] (EC 1.1.1.71)

Name of this pathway: Fatty acid degradation